Reaction: O-[S-(3Z-docosenoylpantetheine)-4'-phosphoryl]-L-serine residue = O-[S-(2E-docosenoylpantetheine)-4'-phosphoryl]-L-serine residue
Mass and charge balanced.

The same reaction in each source database:
- MetaCyc: a (2E)-docos-2-enoyl-[acp] => a (3Z)-docos-3-enoyl-[acp]
- ModelSEED: a trans-docos-2-enoyl-[acp] = a cis-docos-3-enoyl-[acp]

Names: trans-docos-2-enoyl-[acyl-carrier protein] isomerase; trans-docos-2-enoyl-[acyl-carrier protein] reductase; RXN1G-30.c; trans-2-decenoyl-[acyl-carrier-protein] isomerase
EC numbers: 5.3.3.14 (trans-2-decenoyl-[acyl-carrier-protein] isomerase)
Source identifiers: MetaCyc RXN1G-30, ModelSEED rxn26618
MetaNetX MNXR123534
